Pathway: N-acetylneuraminate degradation
Organism: Citrobacter koseri (strain ATCC BAA-895 / CDC 4225-83 / SGSC4696)

Class: Amino-sugar metabolism

Sub-pathway: D-fructose 6-phosphate from N-acetylneuraminate
Step 1 of 5: N-acetylneuraminate lyase, gene nanA (CKO_04629), UniProt A8AQB6, EC 4.1.3.3
  aceneuramate = aldehydo-N-acetyl-D-mannosamine + pyruvate [RHEA:23296]
  Location: Cytoplasm
  Evidence for the pathway: by sequence model
Step 2 of 5: N-acetylmannosamine kinase, gene nanK (CKO_04625), UniProt A8AQB2, EC 2.7.1.60
  an N-acyl-D-mannosamine + ATP = an N-acyl-D-mannosamine 6-phosphate + ADP + H(+) [RHEA:23832]
  Function: Catalyzes the phosphorylation of N-acetylmannosamine (ManNAc) to ManNAc-6-P.
  Evidence for the pathway: by sequence model
Step 5 of 5: Glucosamine-6-phosphate deaminase, gene nagB (CKO_02486), UniProt A8AJE0, EC 3.5.99.6
  alpha-D-glucosamine 6-phosphate + H2O = beta-D-fructose 6-phosphate + NH4(+) [RHEA:12172]
  Regulation: Allosterically activated by N-acetylglucosamine 6-phosphate (GlcNAc6P).
  Evidence for the pathway: by sequence model
